Organism: Homo sapiens

Complexes listed under this subunit:
[this subunit] x2 [PDB; PDB:7t1e, PDB:2hci, PDB:5ur7, PDB:1m8a]

Subunit: CCL20